# cholesterol ester acylhydrolase
KEGG reaction R01462

Equation:
Cholesterol ester + H2O <=> Cholesterol + Fatty acid

Compounds:
* H2O (C00001, H2O)
* Fatty acid (C00162, CHO2R)
* Cholesterol (C00187, C27H46O)
* Cholesterol ester (C02530, C28H45O2R)

Substrate-product pairs:
* Cholesterol / Cholesterol ester (RC00055)

Pathways:
* Steroid biosynthesis (map00100)

Enzymes:
* sterol esterase (EC 3.1.1.13)

Orthologs:
* lysosomal acid lipase/cholesteryl ester hydrolase (LIPA, K01052): human LIPA; budding yeast TGL1; Arabidopsis LIP1
* bile salt-stimulated lipase (CEL, K12298): human CEL
* TAG lipase / steryl ester hydrolase / phospholipase A2 / LPA acyltransferase (TGL4, K14674): budding yeast TGL4, TGL5; Arabidopsis SDP1-LIKE, SDP1

Cross-references:
* RHEA: 36406
